hmgcl, 3-hydroxymethyl-3-methylglutaryl-CoA lyase (Danio rerio)
============================================================

Lipid-related gene in the LIPID MAPS Proteome Database (LMP011712). Gene ID 394190. UniProt Q7ZV32.

Synonyms: zgc:56248
GO function: hydroxymethylglutaryl-CoA lyase activity (IEA)
Domains: Aldolase-type TIM barrel; Hydroxymethylglutaryl-CoA lyase, active site; Pyruvate carboxyltransferase